Organism: Canis lupus familiaris
Source: CORUM 5.0

Subunits:
- KIF3A
- PKD2
- PKHD1

Complex: KIF3A-PKD2-PKHD1 complex